Lipid droplets and the immune response during protozoan infection
Lipid Droplet, a Key Player in Host-Parasite Interactions. Adriana Lima Vallochi, et al. Front Immunol. 2018;9:1022. PMC5974170, F3

Lipid droplets (LDs) and the molecular mechanisms regulating immune response during protozoan infection. Interferon (IFN)-γ receptor signaling induces transduction of GTPases family molecules—immunity-related GTPases (GKS e IRGM proteins) and GPBs subfamilies—that play essential roles in membrane vesicular trafficking, autophagy, and antimicrobial and anti-inflammatory responses. IRGM are abundant proteins on LDs and “protects self-vesicles” from GKS and guanylate binding proteins (GBPs) destruction by autophagy machinery. The inactive GKS and GBP proteins built a pool of molecules available on cytoplasm and could have a stable association with the IRGM-deficient membrane, as parasitophorous vacuole membrane and eventually as LDs, to target them to autophagy, or lipophagy, respectively. LDs provide fatty acids, and lipids employed the phagophore membrane, implying their enzymes [steryl esters (STEs) and TAGs] on autophagosome biogenesis. IFN-γ signaling induces upregulation of LDs, and it appears to involve perilipin 2 (PLIN2)/ADRP that physically associates with IRGM. LD is also related to cross-presentation pathway since depletion of LDs by pharmacological inhibition of DGAT and by PLIN2/ADRP deficiency led to decreased LD biogenesis and cross-presentation since MHC-I surface expression, and the rate of antigen-presenting cell conjugated with T CD8+ lymphocyte are reduced.

Possible Homo sapiens genes, matched automatically to the figure's text: IFNR, ICE2, GC, IRGM
